# VLDLR, very low density lipoprotein receptor (Homo sapiens)

Lipid-related gene in the LIPID MAPS Proteome Database (LMP000695). Gene ID 7436. UniProt P98155.

Synonyms: CARMQ1; CHRMQ1; VLDLRCH
Alternate names: very low-density lipoprotein receptor; VLDL-R; VLDL receptor
Map Location: 9p24
Summary: The low density lipoprotein receptor (LDLR) gene family consists of cell surface proteins involved in receptor-mediated endocytosis of specific ligands. This gene encodes a lipoprotein receptor that is a member of the LDLR family and plays important roles in VLDL-triglyceride metabolism and the reelin signaling pathway. Mutations in this gene cause VLDLR-associated cerebellar hypoplasia. Alternative splicing generates multiple transcript variants encoding distinct isoforms for this gene. [provided by RefSeq, Aug 2009]
Disease: Cerebellar ataxia, mental retardation, and dysequilibrium syndrome 1 (CAMRQ1) [MIM
Function: Binds VLDL and transports it into cells by endocytosis. In order to be internalized, the receptor-ligand complexes must first cluster into clathrin-coated pits. Binding to Reelin induces tyrosine phosphorylation of Dab1 and modulation of Tau phosphorylation (By similarity).
Ptm: Ubiquitinated at Lys-839 by MYLIP leading to degradation.
Similarity: Contains 3 EGF-like domains. {ECO
Similarity: Contains 6 LDL-receptor class B repeats.
Similarity: Contains 8 LDL-receptor class A domains.
Subcellular Location: Membrane; Single-pass type I membrane protein. Membrane, clathrin-coated pit; Single-pass type I membrane protein.
Subunit: Binds to the extracellular matrix protein Reelin. Interacts with VLDLR. Interacts with SNX17 (By similarity). Interacts with DAB1. Receptor for the minor-group human rhinoviruses (HRVs); binds protein VP1 through the second and third LDL-receptor class A domains. Interacts with PCSK9. {ECO
Tissue Specificity: Abundant in heart and skeletal muscle; also ovary and kidney; not in liver.
GO function: apolipoprotein binding (IDA); calcium-dependent protein binding (IPI); calcium ion binding (IEA); glycoprotein binding (IPI); glycoprotein transporter activity (IDA); low-density lipoprotein receptor activity (TAS); reelin receptor activity (ISS); very-low-density lipoprotein particle binding (IDA); very-low-density lipoprotein particle receptor activity (IDA)
GO process: cholesterol metabolic process (IEA); glycoprotein transport (IDA); lipid transport (IEA); memory (TAS); negative regulation of transcription from RNA polymerase II promoter (ISS); nervous system development (TAS); positive regulation of dendrite development (ISS); positive regulation of protein kinase activity (IEA); receptor-mediated endocytosis (IDA); reelin-mediated signaling pathway (ISS); signal transduction (TAS); ventral spinal cord development (IEA); very-low-density lipoprotein particle clearance (IDA)
GO component: coated pit (IEA); integral component of membrane (IEA); membrane (IDA); plasma membrane (TAS); receptor complex (IDA); very-low-density lipoprotein particle (IEA)
Domains: EGF-like calcium-binding domain; EGF-like calcium-binding, conserved site; EGF-like, conserved site; EGF-type aspartate/asparagine hydroxylation site; Epidermal growth factor-like domain; LDLR class B repeat; Low-density lipoprotein (LDL) receptor class A repeat; Low-density lipoprotein (LDL) receptor class A, conserved site; Six-bladed beta-propeller, TolB-like